Reaction: NADP+ + Pseudotropine <-> H+ + NADPH + Tropinone (SABIO-RK)

Datura stramonium: tropinone reductase II (EC 1.1.1.236), TR2 (P50163). Source: Site-directed mutagenesis of putative substrate-binding residues reveals a mechanism controlling the different stereospecificities of two Tropinone Reductases (PMID 10347221).
  H+ + Tropinone + NADPH => Pseudotropine + NADP+; recombinant; pH 7, 28 °C; Km(NADPH) 1.87e-05 ± 5.4e-06 M, Km(Tropinone) 4.76e-05 ± 1.22e-05 M, kcat 2.73 ± 0.16 s^-1
  H+ + NADPH + Tropinone => NADP+ + Pseudotropine
  NADPH + Tropinone + H+ => NADP+ + Pseudotropine
  H+ + Tropinone + NADPH => NADP+ + Pseudotropine
  Tropinone + H+ + NADPH => NADP+ + Pseudotropine
  NADPH + H+ + Tropinone => NADP+ + Pseudotropine
  H+ + NADPH + Tropinone => Pseudotropine + NADP+
  H+ + Tropinone + NADPH => Pseudotropine + NADP+
  Tropinone + NADPH + H+ => Pseudotropine + NADP+